Curated chemical-gene interactions, Comparative Toxicogenomics Database
Organism: Rattus norvegicus

Interactions in context:
- [the compound binds to and results in decreased activity of HTR6 protein] which results in decreased susceptibility to Cocaine (PMID 20426879)

Compound: Ro 4-6790 (MeSH C114163)
